# NR1H2-PPARA complex

Organism: Homo sapiens
Source: CORUM
Cell line: in vitro
Purification: surface plasmon resonance
Reference: PMID 15722453

PPARalpha is a member of the steroid/thyroid hormone receptor and regulates the expression of a number of genes critical for lipid and lipoprotein metabolism. LXRs are nuclear receptors that regulate the metabolisms of several important lipids, including cholesterol and bile acids.

Subunits (2):
- NR1H2 (nuclear receptor subfamily 1 group H member 2): Oxysterols receptor LXR-beta
- PPARA (peroxisome proliferator activated receptor alpha): Peroxisome proliferator-activated receptor alpha

Synonyms: LXRbeta-NR1C1 complex
Functions: regulation of DNA-templated transcription; response to progesterone; cellular response to hormone stimulus
Drugs: Using surface plasmon resonance technology it was shown that the ligand forms a tighter protein complex (PMID: 15722453)
